MNXR150922: reaction in the MetaNetX namespace

Reaction: diphosphate + 5'-Phospho-[mRNA] = a 5' triphospho-[mRNA] + H2O
Not balanced or not checked.
Compounds:
- diphosphate (MNXM11; chebi:33019), HO7P2, charge -3, SMILES [H]OP(=O)([O-])OP(=O)([O-])[O-]
- 5'-Phospho-[mRNA] (MNXM12290; keggC:C20863), C15H26O19P3*3, charge 0, SMILES [*][C@@H]1O[C@H](COP(=O)(O)O[C@H]2[C@@H](O)[C@H]([*])O[C@@H]2COP(=O)(O)O[C@H]2[C@@H](O)[C@H]([*])O[C@@H]2COP(=O)(O)O)[C@@H](O)[C@H]1O
- a 5' triphospho-[mRNA] (MNXM726826; metacycM:mRNAs-with-5-triphosphate), C5H7O16P4*2, charge -5, SMILES [*]OP(=O)([O-])O[C@H]1[C@@H](O)[C@H]([*])O[C@@H]1COP(=O)([O-])OP(=O)([O-])OP(=O)([O-])[O-]
- H2O (WATER; mnx:WATER), H2O, charge 0, SMILES [H]O[H]
EC numbers: 3.6.1

The same reaction in each source database:
- MetaCyc RXN0-5510: a 5' triphospho-[mRNA] + H2O => a 5'-phospho-[mRNA] + diphosphate + H+
- ModelSEED rxn45064: H2O + mRNAs-with-5-triphosphate = PPi + H+ + mRNAs-with-5-monophosphate
